Barhl2 (MGI:MGI:1859314)
GO-CAM causal activity model. Organism: Mus musculus.

Annotated activities:
- Barhl2 has DNA-binding transcription activator activity, RNA polymerase II-specific; input Barhl1; occurs in SO:0001668 [PMID 18212062]
- Barhl2 acts causally upstream of or within neuron differentiation (occurs in retina inner nuclear layer; results in acquisition of features of amacrine cell) [PMID 14998930]
- Barhl2 acts causally upstream of or within neuron migration [PMID 12657654]
- Barhl2 acts causally upstream of or within cell fate commitment (occurs in retina inner nuclear layer) [PMID 14998930]
- Barhl2 acts causally upstream of or within cell fate determination [PMID 12657654]
- Barhl2 acts causally upstream of or within neuron differentiation [PMID 12657654]
- Barhl2 acts causally upstream of or within positive regulation of translation [PMID 12657654]
- Barhl2 acts causally upstream of or within regulation of axon extension [PMID 12657654]
- Barhl2 acts causally upstream of or within positive regulation of transcription by RNA polymerase II [PMID 18212062]
Other statements:
- Barhl2 (located in nucleus) [PMID 14998930]